C19orf47 (Homo sapiens): relations recorded in Comparative Toxicogenomics Database

C19orf47 is affected by FR900359 [PMID 37730182]; caffeine [PMID 35688186]; coumarin [PMID 35688186].